# Tissue inhibitor of metallopeptidases
Organism: Homo sapiens
Source: HGNC, mainclass

Members (4):
- TIMP1, TIMP2, TIMP3, TIMP4